LMO3 (LIM domain only 3)
Homo sapiens, OmniPath curated transcription factor targets

Targets, with the resources that list them (2):
- ASCL1 (achaete-scute family bHLH transcription factor 1): CollecTRI, SIGNOR, TRRUST; PMID 21573214
- HES1 (hes family bHLH transcription factor 1): CollecTRI, SIGNOR, TRRUST; PMID 21573214
